3-amino-2-hydroxy-4-methoxybenzoate diazotase
Rhea reaction RHEA:69004

Enzyme classification: EC 6.7.1.1, 3-amino-2-hydroxy-4-methoxybenzoate diazotase
Equation: 3-amino-2-hydroxy-4-methoxybenzoate + nitrite + ATP = cremeomycin + AMP + diphosphate + H2O
Participants:
- 3-amino-2-hydroxy-4-methoxybenzoate: CHEBI:180662; formula C8H8NO4, charge -1; SMILES COc1ccc(C(=O)[O-])c(O)c1N
- nitrite: CHEBI:16301; formula NO2, charge -1; SMILES O=N[O-]
- ATP [ATP(4−)]: CHEBI:30616; formula C10H12N5O13P3, charge -4; SMILES Nc1ncnc2c1ncn2[C@@H]1O[C@H](COP(=O)([O-])OP(=O)([O-])OP(=O)([O-])[O-])[C@@H](O)[C@H]1O
- cremeomycin [cremeomycin(1−)]: CHEBI:180678; formula C8H5N2O4, charge -1; SMILES COC1=CC=C(C(=O)[O-])C(=O)C1=[N+]=[N-]
- AMP [adenosine 5'-monophosphate(2−)]: CHEBI:456215; formula C10H12N5O7P, charge -2; SMILES Nc1ncnc2c1ncn2[C@@H]1O[C@H](COP(=O)([O-])[O-])[C@@H](O)[C@H]1O
- diphosphate [diphosphate(3−)]: CHEBI:33019; formula HO7P2, charge -3; SMILES O=P([O-])([O-])OP(=O)([O-])O
- H2O [water]: CHEBI:15377; formula H2O, charge 0; SMILES O
Reaction SMILES (left to right): COC1=C(N)C(O)=C(C(=O)[O-])C=C1.O=N[O-].NC1=NC=NC2=C1N=CN2[C@@H]1O[C@H](COP(=O)([O-])OP(=O)([O-])OP(=O)([O-])[O-])[C@@H](O)[C@H]1O>>COC1=CC=C(C(=O)[O-])C(=O)C1=[N+]=[N-].NC1=NC=NC2=C1N=CN2[C@@H]1O[C@H](COP(=O)([O-])[O-])[C@@H](O)[C@H]1O.O=P([O-])([O-])OP(=O)([O-])O.[H]O[H]
Status: approved, chemically balanced.
Cross-references: MetaCyc RXN-22533

Enzymes curated in Swiss-Prot (1 proteins, 1 organisms):
- Streptomyces cremeus: creM, 3-amino-2-hydroxy-4-methoxybenzoate diazotase (A0A0K2JLU1; physiological direction left-to-right; experimental; PMID:29771512)

Literature: PMID:29771512
